Pathway figure: Androgen Receptor signalling pathway
Paper: The role of the p90 ribosomal S6 kinase family in prostate cancer progression and therapy resistance. Ryan Cronin, et al. Oncogene. 2021;40(22):3775-3785. PMC8175238, F2

Caption: Schematic representation of Androgen Receptor activation. (1) Ligand diffuses across bilayer and binds to the AR. (2) Ligand binding causes a conformational change and dissociation of the heat shock protein (hsp) complex. (3) Activated AR monomers homodimerize and translocate to the nucleus. (4) AR dimer binds to Androgen Response Elements (AREs) located in the regulatory regions of target genes. (5) Co-regulators bind to receptor and promote target gene transcription.
